Candidate Homo sapiens genes, from OCR of the figure and alias matching: GSK3B, CTNNB1, APC, LRP6, LRP5

Caption: (A) In the absence of Wnt or when Wnt is prevented to bind to FZD and LRP5/6 (off state), cytoplasmic β-catenin is targeted by the APC/Axin/GSK3β complex and CK1, which together coordinate phosphorylation of β-catenin, leading to its ubiquitination and proteosomal degradation. In this off state, the Wnt responsive genes (target genes) are repressed by TCF-TEL/Groucho and HDAC. (B) In the on-state with presence of Wnt ligands or Norrin, LRP5/6 is brought into the receptor complex with Wnt-bound FZD, which recruits DVL, leading to sequential phosphorylation of LRP5/6 by GSK3 and CK1, and recruitment of Axin. The destruction of APC/Axin/GSK3β complex releases β-catenin and prevents its phosphorylation, allowing β-catenin to stabilize and accumulate in the cytoplasm in a non-phosphorylated form. Stabilized β-catenin subsequently translocates into the nucleus where it promotes transcription of Wnt target genes upon binding to TCF. APC, adenomatous polyposis coli; CK1, casein kinase 1; DVL, Dishevelled; FZD, Frizzled; GSK3, glycogen synthase kinase 3; HDAC, histone deacetylases; LRP, low-density lipoprotein receptor-related protein; TCF, T cell factor; TLE, transducing like enhancer of split 1.
Paper: Wnt Signaling in Vascular Eye Diseases. Zhongxiao Wang, et al. Prog Retin Eye Res. ;70:110-133. PMC6545170, Figure 2
Pathway figure: Wnt signaling pathway
